CASP4-mediated substrate cleavage

Organism: Homo sapiens
Source: Reactome R-HSA-9960519; GO: pyroptotic inflammatory response (GO:0070269)

Part of: Activation of inflammatory caspases

Once activated, caspase-4 (CASP4) cleaves gasdermin D (GSDMD), which is also a substrate of CASP1, CASP5, and Casp11, a murine homolog of human CASP4/CASP5 (Shi J et al., 2015; Kayagaki N et al., 2015; Zhao Y et al., 2018; Wang K et al., 2020; Downs KP et al., 2020). This cleavage releases a cytotoxic N-terminal fragment, GSDMD(1–275), which forms pores in lipid membranes, leading to pyroptosis, and a C-terminal fragment, GSDMD(276–484), which normally inhibits pore formation by binding the N-terminus (Shi J et al., 2015; Liu X et al., 2016; Ding J et al., 2016; Sborgi L et al., 2016; Aglietti RA et al., 2016; Liu Z et al., 2019; Yang J et al., 2018; Kuang S et al., 2017; Wang K et al., 2020). In addition, CASP4 (and CASP5) efficiently processes pro-interleukin-18 (pro-IL-18) at aspartic acid residue D36 to generate its mature, biologically active form (Shi X et al., 2023; Devant P et al., 2023; Exconde PM et al., 2023; reviewed by Exconde PM, 2024). Structural analyses revealed that this cleavage relies on a bivalent recognition mechanism, in which pro-IL-18 binds caspase-4 through two interfaces: the protease exosite binds a hydrophobic pocket within pro-IL-18, while the active site of CASP4 engages charged residues located within and adjacent to the tetrapeptide recognition motif in the pro-domain (Shi X et al., 2023; Devant P et al., 2023). In contrast, CASP4- and CASP5-mediated cleavage of pro-IL-1β at D27 produces an inactive fragment that lacks receptor-stimulating activity (Exconde PM et al., 2023; reviewed by Exconde PM, 2024). An alternative CASP4-mediated cleavage at D116, the canonical pro-IL-1β activation site, has been observed but occurs with lower efficiency comparing to pro-IL-18 processing (Bibo-Verdugo B et al., 2020; Chan AH et al., 2023; Devant P et al., 2023). CASP4 may also contribute to pro-IL-1α processing and maturation, though this remains less well defined (Casson CN et al., 2015; Wiggins KA et al., 2019). Mature IL-1 family cytokines are released through GSDMD pores, amplifying the inflammatory response in mammals (Shi J et al., 2015; Kayagaki N et al., 2015; reviewed by Broz P et al., 2020; Liu X et al., 2021).
References, PMID: 37993712, 38837391, 26508369, 33692549, 32109412, 38103201, 31097341, 33187725, 27281216, 28928145, 29177860, 29891674, 25964352, 27339137, 26375259, 31690840, 25119034, 37993714, 26375003, 27383986, 32554464, 30916891, 27418190, 37558421

Steps (the source gives no order):

(1) CASP4 cleaves IL1B at D27
Caspase-4 (CASP4) cleaves pro–IL‑1β at D27, generating a p27 fragment that is considered inactive and unable to engage the interleukin-1 receptor (IL-1R), thereby blocking IL-1β signaling (Exconde PM et al., 2023; reviewed by Exconde PM, 2024).
Reaction: pro-IL1B → IL1B(1-27)
Location: cytosol
Catalyst: activated CASP4, cysteine-type endopeptidase activity (EC 3.4.22.-)
Where:
  activated CASP4 = complex of 2 Caspase-4 p20:p10 dimer
  Caspase-4 p20:p10 dimer = complex of CASP4 p20, CASP4 p10
References, PMID: 38837391, 38103201
Follows, from another pathway: CASP4 autocatalysis on LPS micelles (in CASP4 inflammasome assembly); CASP4 autocatalysis on the bacterial surface (in CASP4 inflammasome assembly)

(2) CASP4 cleaves IL1B at D116
While caspase-1 (CASP1) is the primary enzyme responsible for efficient cleavage of pro-interleukin-1β (pro-IL-1β) at aspartic acid residue D116 to generate its mature, biologically active form, caspase-4 (CASP4) can also cleave at this site, albeit with considerably lower efficiency compared to either CASP1-mediated processing of pro–IL‑1β or CASP4-mediated cleavage of pro–IL‑18 (Bibo-Verdugo B et al., 2020; Chan AH et al., 2023; Devant P et al., 2023). Notably, CASP4 more efficiently cleaves pro–IL‑1β at residue D27, producing a truncated fragment that lacks interleukin-1 receptor (IL-1R)–activating potential, thereby blocking IL-1β–mediated inflammatory signaling (Exconde PM et al., 2023; reviewed in Exconde PM, 2024). CASP4 may also contribute to the processing and maturation of pro–IL‑1α, though this function remains less well characterized and is not depicted here (Casson CN et al., 2015; Wiggins KA et al., 2019). Following caspase activation, mature IL-1 family cytokines are released through gasdermin D (GSDMD) pores, amplifying the inflammatory response in mammals (Shi J et al., 2015; Kayagaki N et al., 2015; reviewed by Broz P et al., 2020; Liu X et al., 2021).
Reaction: pro-IL1B → IL1B(1-116) + IL1B(117-269)
Location: cytosol
Catalyst: activated CASP4, cysteine-type endopeptidase activity (EC 3.4.22.-)
References, PMID: 25119034, 37993712, 38837391, 26375003, 33692549, 38103201, 32554464, 37558421, 31690840, 26375259
Follows, from another pathway: CASP4 autocatalysis on LPS micelles (in CASP4 inflammasome assembly); CASP4 autocatalysis on the bacterial surface (in CASP4 inflammasome assembly)
Leads on, in another pathway, to: Interleukin-1 family are secreted (in Purinergic signaling in leishmaniasis infection)

(3) CASP4 cleaves GSDMD
Caspase-4 (CASP4) is activated by autoproteolysis upon direct sensing of intracellular bacterial lipopolysaccharide (LPS) (Shi J et al. 2014, 2015; Kajiwara Y et al. 2014; Casson CN et al. 2015; Vigano E et al. 2015; Lagrange B et al. 2018; Wang K et al. 2020). Once activated, CASP4 cleaves gasdermin D (GSDMD), which is also a substrate of CASP1, CASP5, and Casp11, a murine homolog of human CASP4/CASP5 (Shi J et al., 2015; Kayagaki N et al., 2015; Zhao Y et al., 2018; Wang K et al., 2020). This cleavage releases a cytotoxic N-terminal fragment (GSDMD(1–275)) that oligomerizes to form pores in lipid membranes, and a C-terminal fragment (GSDMD(276–484)) that normally inhibits the pore-forming activity through inhibitory binding to the N-terminus (Shi J et al., 2015; Kayagaki N et al., 2015; Ding J et al. 2016; Liu Z et al. 2019; Yang J et al. 2018; Kuang S et al. 2017; Wang K et al. 2020). The N-terminal fragment forms membrane pores of 10-20  nm, triggering pyroptotic cell death and facilitating the release of IL-1β and IL-18 in mammalian cells (Liu X et al., 2016; Ding J et al. 2016; Sborgi L et al. 2016; Aglietti RA et al., 2016; Evavold CL et al. 2018; Downs KP et al. 2020; Xia S et al., 2021; Dai Z et al., 2023). Expression of GSDMD(1–275) alone is sufficient to induce pyroptosis, while the C-terminal fragment blocks this process (Shi J et al. 2015). Further, GSDMD binding to CASP4 enhances CASP4 catalytic activity by stabilizing the dimeric active form (Wang K et al. 2020).
Reaction: GSDMD → GSDMD(276-484) + GSDMD(1-275)
Location: cytosol
Catalyst: activated CASP4, cysteine-type endopeptidase activity (EC 3.4.22.-)
Inhibitors (-): Caspase-3
Where:
  Caspase-3 = complex of 2 Caspase-3 heterodimer
  Caspase-3 heterodimer = complex of CASP3(29-175), CASP3(176-277)
References, PMID: 26508369, 32109412, 31097341, 33187725, 28928145, 27281216, 29177860, 29891674, 25964352, 27339137, 26375259, 25119034, 26375003, 37275856, 27383986, 27418190, 29195811, 33883744, 29339744, 24879791
Follows, from another pathway: CASP4 autocatalysis on LPS micelles (in CASP4 inflammasome assembly); CASP4 autocatalysis on the bacterial surface (in CASP4 inflammasome assembly); GSDMD expression mediated by IRF2, IRF1 (in Pyroptosis)
Leads on, in another pathway, to: GSDMD (1-275) binds PIPs (in Pyroptosis); GSDMD (1-275) binds bacterial cardiolipin (in Pyroptosis); GSDMD (1-275) binds cardiolipin (in Pyroptosis)

(4) CASP4 cleaves IL18 at D36
Caspase-4 (CASP4) efficiently processes pro-interleukin-18 (pro-IL-18) at aspartic acid residue D36 to generate its mature, biologically active form (Shi X et al., 2023; Exconde PM et al., 2023; Devant P et al., 2023; reviewed by Exconde PM, 2024). Structural analyses revealed that this cleavage relies on a bivalent recognition mechanism, in which pro-IL-18 binds caspase-4 through two interfaces: the protease exosite binds a hydrophobic pocket within pro-IL-18, while the active site of CASP4 engages charged residues located within and adjacent to the tetrapeptide recognition motif in the pro-domain (Shi X et al., 2023; Devant P et al., 2023). Mature IL-18 is released through gasdermin D (GSDMD) pores, amplifying the inflammatory response in mammals (Shi J et al., 2015; Kayagaki N et al., 2015; reviewed by Broz P et al., 2020; Liu X et al., 2021).
Reaction: IL18(1-193) → IL18(37-193) + IL18(1-36)
Location: cytosol
Catalyst: activated CASP4, cysteine-type endopeptidase activity (EC 3.4.22.-)
References, PMID: 25119034, 37993712, 38837391, 37993714, 26375003, 33692549, 38103201, 31690840, 26375259
Follows, from another pathway: CASP4 autocatalysis on LPS micelles (in CASP4 inflammasome assembly); CASP4 autocatalysis on the bacterial surface (in CASP4 inflammasome assembly); Expression of IL18, ALOX5 (in Interleukin-18 signaling)
Leads on, in another pathway, to: Interleukin-1 family are secreted (in Purinergic signaling in leishmaniasis infection)

Genes (5): CASP3, CASP4, GSDMD, IL18, IL1B